Benzenesulfonates
Homo sapiens, Comparative Toxicogenomics Database, MeSH D001557

Interactions in context:
- Benzenesulfonates analog inhibits the reaction [SLC10A1 protein results in increased transport of Taurocholic Acid] (PMID 22641618)
